Data on one enzyme class from the literature (BRENDA) (part 3 of 5)
Reaction: hydrolysis of DNA containing ring-opened 7-methylguanine residues, releasing 2,6-diamino-4-hydroxy-5-(N-methyl)formamidopyrimidine

Substrates and products (continued):
- DNA containing dihydrouracil residues + H2O -> ? (active as a DNA glycosylase/AP lyase with dihydrouracil 31mer dublex oligo substrate, similar activity with A, C or G opposite the lesion, reduced with T opposite); Homo sapiens [Hazra 2002]
- DNA containing formamidopyrimidine-guanine residues + H2O -> 4,6-diamino-5-formamidopyrimidine + DNA; Lactococcus lactis, Escherichia coli, Geobacillus stearothermophilus, Thermus thermophilus, Thermus thermophilus DSM 579 [Prakash 2012]
- DNA containing guanidinohydantoin + H2O -> guanidinohydantoin + DNA (for DNA duplex length of 30 bp, the excision efficiency in pairs with C, G, or T is similar to 8-oxoguanine. Opposite A, the base removal activity is more efficient than removal of 8-oxoguanine); Escherichia coli [Krishnamurthy 2007]
- DNA containing methylated formamidopyrimidine-guanine residues + H2O -> 2,6-diamino-4-hydroxy-5-(N-methyl)formamidopyrimidine + DNA; Lactococcus lactis, Escherichia coli, Geobacillus stearothermophilus, Thermus thermophilus, Thermus thermophilus DSM 579 [Prakash 2012]
- DNA containing oxoG opposite C or A + H2O -> 2,6-diamino-4-hydroxy-5-formamidopyrimidine + DNA; Lactococcus lactis [Popov 2017]
- DNA containing ring-opened N7-methylguanine residues + H2O -> 2,6-diamino-4-hydroxy-5-N-methylformamidopyrimidine + DNA; Escherichia coli, Lactococcus lactis, Escherichia coli BH20, Deinococcus radiodurans [O'Connor 1989, Bailly 1989, Hatahet 1994, Duwat 1995, Kuznetsov 1998, Sidorkina 2001, Rabow 2001, D'Ham 1999, Sentuerker 1999, Sidorkina 1998]
- DNA containing ring-opened N7-methylguanine residues + H2O -> 2,6-diamino-4-hydroxy-5-N-methylformamidopyrimidine + DNA (23-oligomer); Escherichia coli [Rabow 1997]
- DNA containing ring-opened N7-methylguanine residues + H2O -> 2,6-diamino-4-hydroxy-5-N-methylformamidopyrimidine + DNA (amino terminal localization of the catalytic site); Escherichia coli, Escherichia coli JM109 [Tchou 1995]
- DNA containing ring-opened N7-methylguanine residues + H2O -> 2,6-diamino-4-hydroxy-5-N-methylformamidopyrimidine + DNA (comparison of repair activities of human OGG1 and Escherichia coli Fpg, almost no paired base-dependent repair, effect of sequence context on repair efficiency, mechanism via Schiff base intermediate; product: treatment of me-Fapy with Fpg results in delta-elimination products); Escherichia coli [Asagoshi 2000]
- DNA containing ring-opened N7-methylguanine residues + H2O -> 2,6-diamino-4-hydroxy-5-N-methylformamidopyrimidine + DNA (double-stranded DNA is preferred to single-stranded DNA); Escherichia coli [Chetsanga 1981]
- DNA containing ring-opened N7-methylguanine residues + H2O -> 2,6-diamino-4-hydroxy-5-N-methylformamidopyrimidine + DNA (dublex oligodeoxynucleotides containing Me-Fapy); Escherichia coli [Tchou 1991]
- DNA containing ring-opened N7-methylguanine residues + H2O -> 2,6-diamino-4-hydroxy-5-N-methylformamidopyrimidine + DNA (enzyme excises the secondary alkylation product of 7-methylguanine Fapy); Escherichia coli, Escherichia coli HB1100 [Boiteux 1987]
- DNA containing ring-opened N7-methylguanine residues + H2O -> 2,6-diamino-4-hydroxy-5-N-methylformamidopyrimidine + DNA (less mendatory role of P-2 in 2,6-diamino-4-hydroxy-5-N-methyl-formamidopyrimidine-DNA glycosylase activity); Escherichia coli [Sidorkina 2000]
- DNA containing ring-opened N7-methylguanine residues + H2O -> 2,6-diamino-4-hydroxy-5-N-methylformamidopyrimidine + DNA (the C-8 keto group of 8-oxodeoxyguanine and the carbonyl moiety of formamidopyrimidine enable the enzyme to recognize and bind duplex DNA containing modified bases, mechanism); Escherichia coli [Tchou 1994]
- DNA containing spiroiminodihydantoin + H2O -> spiroiminodihydantoin + DNA (for DNA duplex length of 30 bp, the excision efficiency in pairs with C, G, or T is similar to 8-oxoguanine. Opposite A, the base removal activity is more efficient than removal of 8-oxoguanine); Escherichia coli [Krishnamurthy 2007]
- DNA containing tetrahydrofuran residues + H2O -> tetrahydrofuran + DNA; Arabidopsis thaliana, Escherichia coli [Duclos 2012, Kuznetsov 2012]
- ds oligodeoxynucleotides containing N5-alkyl formamidopyrimidine + H2O -> 2,6-diamino-4-hydroxy-5-formamidopyrimidine + ds oligonucleotide; Homo sapiens [Minko 2019]
- oligonucleotide containing 8-oxo-2'-deoxyguanosine residue + H2O -> oligonucleotide + 8-oxo-2'-deoxyguanosine; Escherichia coli [Koval 2004]
- oligonucleotide containing abasic site residue + H2O -> oligonucleotide + abasic site; Escherichia coli [Koval 2004]
- oligonucleotide containing tetrahydrofuran residue + H2O -> oligonucleotide + tetrahydrofuran; Escherichia coli [Koval 2004]
- ss oligodeoxynucleotides containing N5-alkyl formamidopyrimidine + H2O -> 2,6-diamino-4-hydroxy-5-formamidopyrimidine + ds oligonucleotide (DNA base alkylation damage induced by nitrogen mustard); Mus musculus [Minko 2019]

Metals and ions:
- NEIL1 is not affected by Mg2+, Mn2+, and Ca2+; Homo sapiens [Grin 2009]
- no zinc finger; Arabidopsis thaliana, Homo sapiens [Gao 2001, Hazra 2002]
- Co2+ (zinc(II)- and cobalt(II)-associated enzyme, metal-binding domain); Escherichia coli [Buchko 2000]
- KCl (optimum concentration: 0.1 M); Escherichia coli [Chetsanga 1981]
- KCl (stimulates); Escherichia coli [Tchou 1991, Chetsanga 1981]
- KH2PO4 (pH 7.4, stimulates, optimum concentration: 0.05 M); Escherichia coli [Chetsanga 1981]
- Na+ (maximal efficiency at 100 mM NaCl); Escherichia coli [Minetti 2003]
- Zn2+ (contains a four cystein-zinc finger motif); Escherichia coli [Sidorkina 2001]
- Zn2+ (contains a single zinc finger motif near the C-terminus); Escherichia coli, Lactococcus lactis [Tchou 1995, Duwat 1995, Asagoshi 2000]
- Zn2+ (contains one zinc per enzyme molecule); Lactococcus lactis, Escherichia coli [Duwat 1995, Sidorkina 1998, Sidorkina 2000]
- Zn2+ (possesses a zinc finger); Escherichia coli [Gilboa 2002, Kuznetsov 1998, D'Ham 1999, Sidorkina 1998, Sidorkina 2000]
- Zn2+ (zinc(II)- and cobalt(II)-associated enzyme, metal-binding domain, zinc-associated motif is located at the C-terminus and essential for damaged DNA recognition); Escherichia coli [Buchko 2000]

Activators (+):
- the human AP endonuclease APEX1 can stimulate wild-type OGG1 activity by increasing its turnover rate, but very little stimulation of 8-oxoGua removal in the presence of APEX1 occurs with phosphomimetic mutants, overview; Homo sapiens [Sidorenko 2009]
- complementation groups B genes (CSB stimulates incision activity of NEIL1); Mus musculus [Muftuoglu 2009]
- complementation groups B genes (CSB stimulates incision activity of NEIL1, and CSB stimulates the NEIL1-mediated AP lyase activity 3fold); Homo sapiens [Muftuoglu 2009]

Inhibitors (-):
- differing inhibitory effects of metal ions in potassiumphosphate buffer and Tris-HCl buffer, mechanism of NEIL1 inhibition by heavy metal salts, e.g. involving sequential elimination of phosphate groups from the 3'- and 5'-side of the formed AP site, overview; Homo sapiens [Grin 2009]
- not inhibited by 1.2 mM 8-oxo-7,8-dihydro-2-deoxyguanosine; Escherichia coli [Tchou 1991]
- 5-Nitroso-2,4,6-triaminopyrimidine (product inhibition); Escherichia coli [Chetsanga 1981]
- Al3+; Homo sapiens [Grin 2009]
- Cd2+ (preferentially binds to DNA bases rather than phosphates, the presence of the metal ions causes the enzyme to lose the ability for preferential binding to damaged DNA); Homo sapiens [Grin 2009]
- Co2+; Homo sapiens [Grin 2009]
- Cu2+ (preferentially binds to DNA bases rather than phosphates, the presence of the metal ions causes the enzyme to lose the ability for preferential binding to damaged DNA); Homo sapiens [Grin 2009]
- d(pA)10-d(pT)10 (dublex, nonspecific oligonucleotide); Escherichia coli [Fedorova 2002]
- d(pA)16-d(pT)16 (dublex, nonspecific oligonucleotide); Escherichia coli [Fedorova 2002]
- DNA containing 2-deoxyribonolactone residues (suicide inhibitor for formamidopyrimidine-DNA glycosylase); Lactococcus lactis [Le Bihan 2011]
- DNA containing 5-hydroxy-5-methylhydantoin residues (suicide inhibitor for formamidopyrimidine-DNA glycosylase); Lactococcus lactis [Le Bihan 2011]
- Fe2+; Homo sapiens [Grin 2009]
- Formamidopyrimidine (product inhibition); Escherichia coli [Chetsanga 1981]
- Ni2+; Homo sapiens [Grin 2009]
- Ni2+ 0.001 mM, inhibition; Homo sapiens [Wozniak 2004]
- nonspecific ds 8-23mer oligonucleotide (competitive inhibitors); Escherichia coli [Fedorova 2002]
- tetrahydrofuran-containing DNA dublex; Escherichia coli [Minetti 2003]
- Zn2+; Homo sapiens [Grin 2009]

Ki:
- with increase in dublex length of nonspecific ds 8-23mer oligonucleotides, Ki values decrease from 0.05 mM to 0.0007 mM; Escherichia coli [Fedorova 2002]
- 0.001 mM for d(pA)16-d(pT)16 (pH 7.5, 25°C); Escherichia coli [Fedorova 2002]
- 0.0067 mM for d(pA)10-d(pT)10 (pH 7.5, 25°C); Escherichia coli [Fedorova 2002]

IC50:
- 0.007 mM for Cd2+; Homo sapiens [Grin 2009]
- 0.016 mM for Zn2+; Homo sapiens [Grin 2009]
- 0.4 mM for Cu2+; Homo sapiens [Grin 2009]

KM:
- Fpg single-turnover kinetics, overview; Candida albicans, Arabidopsis thaliana [Kathe 2009]
- Km for DNA substrate is affected by the base opposite the lesion; Escherichia coli [Rabow 2001]
- Km values for excision of purine lesions from DNA treated with various free radical-generating systems; Deinococcus radiodurans [Sentuerker 1999]
- kinetic parameters of duplex oligonucleotides and mismatched duplexes; Escherichia coli [Tchou 1994]
- kinetics, detailed overview; Escherichia coli [Kuznetsov 2009]
- steady state kinetics; Homo sapiens [Grin 2009]
- steady-state kinetics, overview; Mus musculus [Liu 2010]
- thermodynamic characterization of Fpg binding to lesion-containing 13mer DNA dublexes, binding affinity; Escherichia coli [Minetti 2003]
- transient kinetics of Fpg; Escherichia coli [Koval 2010]
- 0.0000009 mM for DNA (pH 7.5, 20°C, 24-oligomer DNA containing apurinic/apyrimidinic sites, lyase activity, K155A mutant Fpg); Escherichia coli [Rabow 1997]
- 0.0000034 mM for 8-oxo-7,8-dihydroguanine:Cyt oligodeoxynucleotide (pH 7.4-7.5, mutant S326C); Homo sapiens [Sidorenko 2009]
- 0.0000034 mM for 8-oxo-7,8-dihydroguanine:Cyt oligodeoxynucleotide (pH 7.4-7.5, wild-type enzyme); Homo sapiens [Sidorenko 2009]
- 0.0000039 mM for 13mer oligonucleotide duplex containing 8-oxoguanine (mutant R244E, pH 7.5, 37°C); Escherichia coli [Endutkin 2018]
- 0.000004 mM for DNA containing 8-hydroxyguanine residues (pH 7.8, 37°C, 34-oligomer, wild-type and K57R mutant Fpg); Escherichia coli [Sidorkina 1998]
- 0.0000047 mM for 13mer oligonucleotide duplex containing 8-oxoguanine (mutant S208A, pH 7.5, 37°C); Escherichia coli [Endutkin 2018]
- 0.0000057 mM for 8-oxo-7,8-dihydroguanine:Cyt oligodeoxynucleotide (pH 7.4-7.5, mutant S231E); Homo sapiens [Sidorenko 2009]
- 0.000006 mM for 13mer oligonucleotide duplex containing 8-oxoguanine (mutant Q234R, pH 7.5, 37°C); Escherichia coli [Endutkin 2018]
- 0.0000061 mM for 8-oxo-7,8-dihydroguanine:Cyt oligodeoxynucleotide (pH 7.4-7.5, mutant D322N); Homo sapiens [Sidorenko 2009]
- 0.0000063 mM for 23mer oligonucleotide duplex containing 8-oxoguanine (mutant R258Q, pH 7.5, 30°C); Escherichia coli [Li 2016]
- 0.0000069 mM for DNA containing 7-hydro-8-oxoguanine residues (pH 7.5, 37°C, 24-oligomer, wild-type Fpg); Escherichia coli [Rabow 1997]
- 0.0000074 mM for 8-oxo-7,8-dihydroguanine:Cyt oligodeoxynucleotide (pH 7.4-7.5, mutant S280E); Homo sapiens [Sidorenko 2009]
- 0.0000075 mM for 8-oxo-7,8-dihydroguanine:Cyt oligodeoxynucleotide (pH 7.4-7.5, mutant S326E); Homo sapiens [Sidorenko 2009]
- 0.0000075 mM for DNA containing 7-hydro-8-oxoguanine residues (pH 7.5, 37°C, 24-oligomer, K155A mutant Fpg); Escherichia coli [Rabow 1997]
- 0.000008 mM for DNA containing 8-hydroxyguanine residues (pH 7.5, 20°C, dublex DNA containing a single 8-oxoguanine residue positioned opposite dC); Escherichia coli [Tchou 1991]
- 0.000008 mM for DNA containing 8-hydroxyguanine residues (pH 7.8, 37°C, 34-oligomer, K57G mutant Fpg); Escherichia coli [Sidorkina 1998]
- 0.0000081 mM for 13mer oligonucleotide duplex containing 8-oxoguanine (wild-type, pH 7.5, 37°C); Escherichia coli [Endutkin 2018]
- 0.0000081 mM for 23mer oligonucleotide duplex containing 8-oxoguanine (mutant N168Q, pH 7.5, 30°C); Escherichia coli [Li 2016]
- 0.0000081 mM for 23mer oligonucleotide duplex containing 8-oxoguanine (wild-type, pH 7.5, 30°C); Escherichia coli [Li 2016]
- 0.0000086 mM for 8-oxo-7,8-dihydroguanine:Cyt oligodeoxynucleotide (pH 7.4-7.5, mutant A288V); Homo sapiens [Sidorenko 2009]
- 0.0000088 mM for 13mer oligonucleotide duplex containing 8-oxoguanine (mutant Q234R/R244E, pH 7.5, 37°C); Escherichia coli [Endutkin 2018]
- 0.000009-0.000011 mM for DNA containing ring-opened N7-methylguanine residues (pH 7.8, 37°C, wild-type, K57G and K57R mutant Fpg); Escherichia coli [Sidorkina 1998]
- 0.0000092 mM for 8-oxo-7,8-dihydroguanine:Cyt oligodeoxynucleotide (pH 7.4-7.5, mutant S232E); Homo sapiens [Sidorenko 2009]
- 0.00001 mM for 8-oxo-7,8-dihydroguanine:Cyt oligodeoxynucleotide (pH 7.4-7.5, mutant S231E/S232E); Homo sapiens [Sidorenko 2009]
- 0.000012 mM for DNA containing 8-oxo-2'-deoxyguanosine; Escherichia coli, Homo sapiens [Hamm 2007]
- 0.000013 mM for DNA containing 8-hydroxyguanine residues (pH 7.5, 37°C); Escherichia coli [Asagoshi 2000]
- 0.000018 mM for 23mer oligonucleotide duplex containing 8-oxoguanine (mutant R108K, pH 7.5, 30°C); Escherichia coli [Li 2016]
- 0.0000181 mM for 13mer oligonucleotide duplex containing 8-oxoguanine (15°C); Escherichia coli [Minetti 2008]
- 0.000019 mM for DNA (pH 7.5, 20°C, 24-oligomer DNA containing AP sites, lyase activity, wild-type Fpg); Escherichia coli [Rabow 1997]
- 0.0000222 mM for 13mer oligonucleotide duplex containing 8-oxoguanine (17.5°C); Escherichia coli [Minetti 2008]
- 0.000023 mM for DNA containing ring-opened N7-methylguanine residues (pH 7.5, 37°C, 23-oligomer, wild-type Fpg); Escherichia coli [Rabow 1997]
- 0.000029 mM for DNA containing ring-opened N7-methylguanine residues (pH 7.5, 37°C, 23-oligomer, K155A mutant Fpg); Escherichia coli [Rabow 1997]
- 0.0000296 mM for 13mer oligonucleotide duplex containing 8-oxoguanine (20°C); Escherichia coli [Minetti 2008]
- 0.0000369 mM for 13mer oligonucleotide duplex containing 8-oxoguanine (22.5°C); Escherichia coli [Minetti 2008]
- 0.000038 mM for DNA containing ring-opened N7-methylguanine residues (pH 7.5, 37°C); Escherichia coli [Asagoshi 2000]
- 0.000041 mM for DNA containing ring-opened N7-methylguanine residues (pH 7.5, 20°C, dublex DNA containing a single Me-Fapy residue positioned opposite dC); Escherichia coli [Tchou 1991]
- 0.0000466 mM for 13mer oligonucleotide duplex containing 8-oxoguanine (25°C); Escherichia coli [Minetti 2008]
- 0.000053 mM for DNA containing 7-methyl-8-oxo-2'-deoxyguanosine; Escherichia coli [Hamm 2007]
- 0.000083 mM for DNA containing 7-deaza-2'-deoxyguanosine; Escherichia coli [Hamm 2007]
- 0.0001 mM for DNA containing 8-oxo-guanine residues mispaired to guanine (wild-type); Escherichia coli [Zaika 2004]
- 0.000126 mM for DNA containing 7-deaza-2'-deoxyguanosine; Homo sapiens [Hamm 2007]
- 0.000137 mM for DNA containing 7-methyl-8-oxo-2'-deoxyguanosine; Homo sapiens [Hamm 2007]
- 0.00015 mM for 5,6-dihydrouracil-DNA (NEIL1); Homo sapiens [Grin 2009]
- 0.000151 mM for DNA containing 8-thio-2'-deoxyguanosine; Homo sapiens [Hamm 2007]
- 0.00019 mM for DNA containing 8-oxo-guanine residues mispaired to thymine (wild-type); Escherichia coli [Zaika 2004]
- 0.000225 mM for DNA containing 8-thio-2'-deoxyguanosine; Escherichia coli [Hamm 2007]
- 0.00045 mM for DNA containing 5,6-dihydrothymine residues (pH 7.5, 37°C); Escherichia coli [D'Ham 1999]
- 0.00061 mM for DNA containing 5,6-dihydrouracil (mutant K217A); Escherichia coli [Zaika 2004]
- 0.00068 mM for DNA containing 5,6-dihydrouracil (wild-type); Escherichia coli [Zaika 2004]
- 0.0007 mM for DNA containing 5,6-dihydrouracil (mutant H89A); Escherichia coli [Zaika 2004]
- 0.0007 mM for DNA containing 5,6-dihydrouracil (mutant R108A); Escherichia coli [Zaika 2004]
- 0.00078-0.00084 mM for DNA containing 4,6-diamino-5-formamidopyrimidine residues (pH 7.4, 37°C, K57G mutant Fpg); Escherichia coli [Sidorkina 2001]
- 0.00079-0.0009 mM for DNA containing 4,6-diamino-5-formamidopyrimidine residues (pH 7.4, 37°C, K57R mutant Fpg); Escherichia coli [Sidorkina 2001]
- 0.00093-0.00155 mM for DNA containing 8-hydroxyguanine residues (pH 7.4, 37°C, K57R mutant Fpg); Escherichia coli [Sidorkina 2001]
- 0.001 mM for DNA containing 8-oxo-guanine residues (wild-type); Escherichia coli [Zaika 2004]
- 0.00107-0.00129 mM for DNA containing 4,6-diamino-5-formamidopyrimidine residues (pH 7.4, 37°C, wild-type Fpg); Escherichia coli [Sidorkina 2001]
- 0.00109 mM for DNA containing 8-hydroxyguanine residues (pH 7.4, 37°C, wild-type Fpg, from DNA treated with H2O2/Fe(III)-EDTA/asc); Escherichia coli [Sidorkina 2001]
- 0.00126 mM for DNA containing 8-hydroxyguanine residues (pH 7.4, 37°C, K57G mutant Fpg); Escherichia coli [Sidorkina 2001]
- 0.0015 mM for DNA containing 8-oxo-guanine residues (mutant R108A); Escherichia coli [Zaika 2004]
- 0.00178 mM for DNA containing 2,6-diamino-4-hydroxy-5-formamidopyrimidine residues (pH 7.4, 37°C, K57R mutant Fpg, from DNA gamma-irradiated under NO2); Escherichia coli [Sidorkina 2001]
- 0.00187 mM for DNA containing 2,6-diamino-4-hydroxy-5-formamidopyrimidine residues (pH 7.4, 37°C, K57G mutant Fpg, from DNA gamma-irradiated under NO2); Escherichia coli [Sidorkina 2001]
- 0.002 mM for DNA containing 7-hydro-8-oxoguanine residues (pH 7.5, 25°C); Escherichia coli [Fedorova 2002]
- 0.00311 mM for DNA containing 8-hydroxyguanine residues (pH 7.4, 37°C, wild-type Fpg, from DNA gamma-irradiated under NO2); Escherichia coli [Sidorkina 2001]
- 0.00343-0.00376 mM for DNA containing 2,6-diamino-4-hydroxy-5-formamidopyrimidine residues (pH 7.4, 37°C, wild-type Fpg); Escherichia coli [Sidorkina 2001]
- 0.0041 mM for DNA containing 8-oxo-guanine residues (mutant H89A); Escherichia coli [Zaika 2004]
- 0.0041 mM for DNA containing 8-oxo-guanine residues (mutant K217T); Escherichia coli [Zaika 2004]
- 0.0042 mM for DNA containing 8-oxo-guanine residues mispaired to thymine (mutant R108A); Escherichia coli [Zaika 2004]
- 0.00422 mM for DNA containing 2,6-diamino-4-hydroxy-5-formamidopyrimidine residues (pH 7.4, 37°C, K57G mutant Fpg, from DNA treated with H2O2/Fe(III)-EDTA/asc); Escherichia coli [Sidorkina 2001]
- 0.0046 mM for DNA (pH 7.5, 25°C, DNA containing an apurinic/apyrimidinic site); Escherichia coli [Fedorova 2002]
- 0.00465 mM for DNA containing 5,6-dihydrouracil (mutant R109A); Escherichia coli [Zaika 2004]
- 0.0047 mM for DNA containing 5-hydroxycytosine residues (pH 7.5, 37°C); Escherichia coli [D'Ham 1999]
- 0.00487 mM for DNA containing 2,6-diamino-4-hydroxy-5-formamidopyrimidine residues (pH 7.4, 37°C, K57R mutant Fpg, from DNA treated with H2O2/Fe(III)-EDTA/asc); Escherichia coli [Sidorkina 2001]
- 0.0051 mM for DNA containing 8-oxo-guanine residues mispaired to guanine (mutant R108A); Escherichia coli [Zaika 2004]
- 0.00957 mM for DNA containing 5,6-dihydrouracil (mutant H89A/R109A); Escherichia coli [Zaika 2004]
- 0.022 mM for DNA containing 8-oxo-guanine residues mispaired to adenine (wild-type); Escherichia coli [Zaika 2004]
- 0.023 mM for DNA containing 8-oxo-guanine residues mispaired to adenine (mutant R108A); Escherichia coli [Zaika 2004]
- 0.227 mM for DNA containing 8-oxo-guanine residues (mutant R109A); Escherichia coli [Zaika 2004]
- 0.44 mM for DNA containing 8-oxo-guanine residues (mutant H89A/R109A); Escherichia coli [Zaika 2004]

kcat:
- turnover of duplex oligonucleotides and mismatched duplexes; Escherichia coli [Tchou 1994]
- 0.000075 s-1 for DNA containing 8-oxo-guanine residues mispaired to adenine (mutant R108A); Escherichia coli [Zaika 2004]
- 0.00011 s-1 for DNA containing 8-oxo-guanine residues mispaired to adenine (wild-type); Escherichia coli [Zaika 2004]
- 0.000167 s-1 for DNA containing 8-hydroxyguanine residues (pH 7.8, 37°C, 34-oligomer, K57G mutant Fpg); Escherichia coli [Sidorkina 1998]
- 0.00025 s-1 for DNA containing 7-methyl-8-oxo-2'-deoxyguanosine; Homo sapiens [Hamm 2007]
- 0.0003 s-1 for DNA containing 8-oxo-guanine residues (mutant R108A); Escherichia coli [Zaika 2004]
- 0.0003 s-1 for DNA containing 8-oxo-guanine residues mispaired to thymine (mutant R108A); Escherichia coli [Zaika 2004]
- 0.00037 s-1 for 8-oxo-7,8-dihydroguanine:Cyt oligodeoxynucleotide (pH 7.4-7.5, mutant S326C); Homo sapiens [Sidorenko 2009]
- 0.00038 s-1 for DNA containing 8-oxo-guanine residues mispaired to guanine (mutant R108A); Escherichia coli [Zaika 2004]
- 0.000383 s-1 for DNA containing 7-hydro-8-oxoguanine residues (pH 7.5, 37°C, 24-oligomer, K155A mutant Fpg); Escherichia coli [Rabow 1997]
- 0.00045 s-1 for DNA containing 8-thio-2'-deoxyguanosine; Escherichia coli, Homo sapiens [Hamm 2007]
- 0.00047 s-1 for 8-oxo-7,8-dihydroguanine:Cyt oligodeoxynucleotide (pH 7.4-7.5, mutant D322N); Homo sapiens [Sidorenko 2009]
- 0.00048 s-1 for 8-oxo-7,8-dihydroguanine:Cyt oligodeoxynucleotide (pH 7.4-7.5, mutant S280E); Homo sapiens [Sidorenko 2009]
- 0.0005 s-1 for 8-oxo-7,8-dihydroguanine:Cyt oligodeoxynucleotide (pH 7.4-7.5, wild-type enzyme); Homo sapiens [Sidorenko 2009]
- 0.00051 s-1 for DNA containing 7-methyl-8-oxo-2'-deoxyguanosine; Escherichia coli [Hamm 2007]
- 0.00053 s-1 for 8-oxo-7,8-dihydroguanine:Cyt oligodeoxynucleotide (pH 7.4-7.5, mutant S326E); Homo sapiens [Sidorenko 2009]
- 0.00065 s-1 for 8-oxo-7,8-dihydroguanine:Cyt oligodeoxynucleotide (pH 7.4-7.5, mutant S232E); Homo sapiens [Sidorenko 2009]
- 0.00068 s-1 for 8-oxo-7,8-dihydroguanine:Cyt oligodeoxynucleotide (pH 7.4-7.5, mutant S231E/S232E); Homo sapiens [Sidorenko 2009]
- 0.0007 s-1 for 8-oxo-7,8-dihydroguanine:Cyt oligodeoxynucleotide (pH 7.4-7.5, mutant S231E); Homo sapiens [Sidorenko 2009]
- 0.00078 s-1 for DNA containing 7-deaza-2'-deoxyguanosine; Homo sapiens [Hamm 2007]
- 0.00092 s-1 for 8-oxo-7,8-dihydroguanine:Cyt oligodeoxynucleotide (pH 7.4-7.5, mutant A288V); Homo sapiens [Sidorenko 2009]
- 0.0012 s-1 for DNA containing ring-opened N7-methylguanine residues (pH 7.5, 37°C, 23-oligomer, K155A mutant Fpg); Escherichia coli [Rabow 1997]
- 0.00167 s-1 for DNA containing 8-hyroxyguanine (pH 7.8, 37°C, 34-oligomer, K57R mutant Fpg); Escherichia coli [Sidorkina 1998]
- 0.002 s-1 for DNA containing ring-opened N7-methylguanine residues (pH 7.8, 37°C, K57G and K57R mutant Fpg); Escherichia coli [Sidorkina 1998]
- 0.0035 s-1 for DNA containing 8-oxo-guanine residues (mutant H89A/R109A); Escherichia coli [Zaika 2004]
- 0.0035 s-1 for DNA containing 8-oxo-guanine residues mispaired to guanine (wild-type); Escherichia coli [Zaika 2004]
- 0.00383 s-1 for DNA containing ring-opened N7-methylguanine residues (pH 7.5, 37°C, 23-oligomer, wild-type Fpg); Escherichia coli [Rabow 1997]
- 0.004 s-1 for DNA containing 5,6-dihydrouracil (mutant H89A/R109A); Escherichia coli [Zaika 2004]
- 0.004 s-1 for DNA containing 8-oxo-guanine residues (mutant K217T); Escherichia coli [Zaika 2004]
- 0.0047 s-1 for DNA containing 8-oxo-guanine residues mispaired to thymine (wild-type); Escherichia coli [Zaika 2004]
- 0.005 s-1 for DNA containing 8-oxo-guanine residues (wild-type); Escherichia coli [Zaika 2004]
- 0.0053 s-1 for DNA containing 5,6-dihydrouracil (mutant R108A); Escherichia coli [Zaika 2004]
- 0.0053 s-1 for DNA containing 5,6-dihydrouracil (mutant R109A); Escherichia coli [Zaika 2004]
- 0.0059 s-1 for DNA containing 8-oxo-guanine residues (mutant R109A); Escherichia coli [Zaika 2004]
- 0.0065 s-1 for 13mer oligonucleotide duplex containing 8-oxoguanine (mutant R244E, pH 7.5, 37°C); Escherichia coli [Endutkin 2018]
- 0.0067 s-1 for DNA containing 8-oxo-guanine residues (mutant H89A); Escherichia coli [Zaika 2004]
- 0.00717 s-1 for DNA containing 8-hydroxyguanine residues (pH 7.8, 37°C, 34-oligomer, wild-type Fpg); Escherichia coli [Sidorkina 1998]
- 0.00833 s-1 for DNA containing ring-opened N7-methylguanine residues (pH 7.8, 37°C, wild-type Fpg); Escherichia coli [Sidorkina 1998]
- 0.009 s-1 for 13mer oligonucleotide duplex containing 8-oxoguanine (15°C); Escherichia coli [Minetti 2008]
- 0.0093 s-1 for DNA containing 5,6-dihydrouracil (mutant K217A); Escherichia coli [Zaika 2004]
- 0.0106 s-1 for 13mer oligonucleotide duplex containing 8-oxoguanine (17.5°C); Escherichia coli [Minetti 2008]
- 0.011 s-1 for DNA containing 5,6-dihydrouracil (wild-type); Escherichia coli [Zaika 2004]
- 0.0133 s-1 for 13mer oligonucleotide duplex containing 8-oxoguanine (mutant S208A, pH 7.5, 37°C); Escherichia coli [Endutkin 2018]
- 0.0148 s-1 for 13mer oligonucleotide duplex containing 8-oxoguanine (20°C); Escherichia coli [Minetti 2008]
- 0.0148 s-1 for 13mer oligonucleotide duplex containing 8-oxoguanine (mutant Q234R/R244E, pH 7.5, 37°C); Escherichia coli [Endutkin 2018]
- 0.015 s-1 for DNA containing 5,6-dihydrouracil (mutant H89A); Escherichia coli [Zaika 2004]
- 0.0153 s-1 for 13mer oligonucleotide duplex containing 8-oxoguanine (mutant Q234R, pH 7.5, 37°C); Escherichia coli [Endutkin 2018]
- 0.0185 s-1 for DNA containing 7-hydro-8-oxoguanine residues (pH 7.5, 37°C, 24-oligomer, wild-type Fpg); Escherichia coli [Rabow 1997]
- 0.02 s-1 for 5,6-dihydrouracil-DNA (NEIL1); Homo sapiens [Grin 2009]
- 0.0202 s-1 for 13mer oligonucleotide duplex containing 8-oxoguanine (22.5°C); Escherichia coli [Minetti 2008]
- 0.025 s-1 for DNA containing 7-hydro-8-oxoguanine residues (pH 7.5, 25°C); Escherichia coli [Fedorova 2002]
- 0.0273 s-1 for 13mer oligonucleotide duplex containing 8-oxoguanine (25°C); Escherichia coli [Minetti 2008]
- 0.0283 s-1 for 13mer oligonucleotide duplex containing 8-oxoguanine (wild-type, pH 7.5, 37°C); Escherichia coli [Endutkin 2018]
- 0.03 s-1 for DNA containing 8-hydroxyguanine residues (pH 7.5, 37°C); Escherichia coli [Asagoshi 2000]
- 0.043 s-1 for DNA containing 8-oxo-2'-deoxyguanosine; Homo sapiens [Hamm 2007]
- 0.05 s-1 for DNA (pH 7.5, 25°C, DNA containing an apurininc/apyrimidinic site); Escherichia coli [Fedorova 2002]
- 0.053 s-1 for DNA containing 7-deaza-2'-deoxyguanosine; Escherichia coli [Hamm 2007]
- 0.0568 s-1 for DNA (pH 7.5, 20°C, 24-oligomer DNA containing AP sites, lyase activity, wild-type Fpg); Escherichia coli [Rabow 1997]
- 0.066 s-1 for DNA containing 8-oxo-2'-deoxyguanosine; Escherichia coli [Hamm 2007]
- 0.07 s-1 for 23mer oligonucleotide duplex containing 8-oxoguanine (mutant R108K, pH 7.5, 30°C); Escherichia coli [Li 2016]
- 0.08 s-1 for 23mer oligonucleotide duplex containing 8-oxoguanine (mutant R258Q, pH 7.5, 30°C); Escherichia coli [Li 2016]

Enzyme: EC 3.2.2.23: DNA-formamidopyrimidine glycosylase.

References:
[Boiteux 1987] Boiteux, S.; O'Connor, T.R.; Laval, J. Formamidopyrimidine-DNA glycosylase of Escherichia coli: cloning and sequencing of the fpg structural gene and overproduction of the protein (1987), EMBO J., 6, 3177-3183.
[Tchou 1995] Tchou, J.; Grollman, A.P. The catalytic mechanism of Fpg protein. Evidence for a Schiff base intermediate and amino terminus localization of the catalytic site (1995), J. Biol. Chem., 270, 11671-11677.
[Tchou 1994] Tchou, J.; Bodepudi, V.; Shibutani, S.; Antoshechkin, I.; Miller, J.; Grollman, A.P.; Johnson, F. Substrate specificity of Fpg protein. Recognition and cleavage of oxidatively damaged DNA (1994), J. Biol. Chem., 269, 15318-15324.
[Tchou 1991] Tchou, J.; Kasai, H.; Chung, M.H.; Laval, J.; Grollman, A.P.; Nishimura, S. 8-Oxoguanine (8-hydroxyguanine) DNA glycosylase and its substrate specificity (1991), Proc. Natl. Acad. Sci. USA, 88, 4690-4694.
[O'Connor 1989] O'Connor, T.R.; Laval, J. Physical association of the 2,6-diamino-4-hydroxy-5N-formamidopyrimidine-DNA glycosylase of Escherichia coli and an activity nicking DNA at apurinic/apyrimidinic sites (1989), Proc. Natl. Acad. Sci. USA, 86, 5222-5226.
[Bailly 1989] Bailly, V.; Verly, W.G.; O'Connor, T.; Laval, J. Mechanism of DNA strand nicking at apurinic/apyrimidinic sites by Escherichia coli [formamidopyrimidine]DNA glycosylase (1989), Biochem. J., 262, 581-589.
[Chetsanga 1981] Chetsanga, C.J.; Lozon, M.; Makaroff, C.; Savage, L. Purification and characterization of Escherichia coli formamidopyrimidine-DNA glycosylase that excises damaged 7-methylguanine from deoxyribonucleic acid (1981), Biochemistry, 20, 5201-5207.
[Hatahet 1994] Hatahet, Z.; Kow, Y.W.; Purmal, A.A.; Cunningham, R.P.; Wallace, S.S. New substrates for old enzymes. 5-Hydroxy-2'-deoxycytidine and 5-hydroxy-2'-deoxyuridine are substrates for Escherichia coli endonuclease III and formamidopyrimidine DNA N-glycosylase, while 5-hydroxy-2'-deoxyuridine is a substrate for uracil DNA N-glycosylase (1994), J. Biol. Chem., 269, 18814-18820.
[Gilboa 2002] Gilboa, R.; Zharkov, D.O.; Golan, G.; Fernandes, A.S.; Gerchman, S.E.; Matz, E.; Kycia, J.H.; Grollman, A.P.; Shoham, G. Structure of formamidopyrimidine-DNA glycosylase covalently complexed to DNA (2002), J. Biol. Chem., 277, 19811-19816.
[Buchko 2000] Buchko, G.W.; Hess, N.J.; Bandaru, V.; Wallace, S.S.; Kennedy, M.A. Spectroscopic studies of zinc(II)- and cobalt(II)-associated Escherichia coli formamidopyrimidine-DNA glycosylase: extended X-ray absorption fine structure evidence for a metal-binding domain (2000), Biochemistry, 39, 12441-12449.
[Duwat 1995] Duwat, P.; de Oliveira, R.; Ehrlich, S.D.; Boiteux, S. Repair of oxidative DNA damage in gram-positive bacteria: the Lactococcus lactis Fpg protein (1995), Microbiology, 141, 411-417.
[Kuznetsov 1998] Kuznetsov, S.V.; Sidorkina, O.M.; Jurado, J.; Bazin, M.; Tauc, P.; Brochon, J.C.; Laval, J.; Santus, R. Effect of single mutations on the structural dynamics of a DNA repair enzyme, the Escherichia coli formamidopyrimidine-DNA glycosylase. A fluorescence study using tryptophan residues as reporter groups (1998), Eur. J. Biochem., 253, 413-420.
[Sidorkina 2001] Sidorkina, O.; Dizdaroglu, M.; Laval, J. Effect of single mutations on the specificity of Escherichia coli FPG protein for excision of purine lesions from DNA damaged by free radicals (2001), Free Radic. Biol. Med., 31, 816-823.
[Rabow 1997] Rabow, L.E.; Kow, Y.W. Mechanism of action of base release by Escherichia coli Fpg protein: Role of lysine 155 in catalysis (1997), Biochemistry, 36, 5084-5096.
[Rabow 2001] Rabow, L.; Venkataraman, R.; Kow, Y.W. Mechanism of action of Escherichia coli formamidopyrimidine N-glycosylase: Role of K155 in substrate binding and product release (2001), Prog. Nucleic Acid Res. Mol. Biol., 68, 223-234.
[Gao 2001] Gao, M.J.; Murphy, T.M. Alternative forms of formamidopyrimidine-DNA glycosylase from Arabidopsis thaliana (2001), Photochem. Photobiol., 73, 128-134.
[D'Ham 1999] D'Ham, C.; Romieu, A.; Jaquinod, M.; Gasparutto, D.; Cadet, J. Excision of 5,6-dihydroxy-5,6-dihydrothymine, 5,6-dihydrothymine, and 5-hydroxycytosine from defined sequence oligonucleotides by Escherichia coli endonuclease III and Fpg proteins: Kinetic and mechanistic aspects (1999), Biochemistry, 38, 3335-3344.
[Sentuerker 1999] Sentuerker, S.; Bauche, C.; Laval, J.; Dizdaroglu, M. Substrate specificity of Deinococcus radiodurans Fpg protein (1999), Biochemistry, 38, 9435-9439.
[Sidorkina 1998] Sidorkina, O.M.; Laval, J. Role of lysine-57 in the catalytic activities of Escherichia coli formamidopyrimidine-DNA glycosylase (Fpg protein) (1998), Nucleic Acids Res., 26, 5351-5357.
[Minetti 2003] Minetti, C.A.S.A.; Remeta, D.P.; Zharkov, D.O.; Plum, G.E.; Johnson, F.; Grollman, A.P.; Breslauer, K.J. Energetics of lesion recognition by a DNA repair protein: Thermodynamic characterization of formamidopyrimidine-glycosylase (Fpg) interactions with damaged DNA duplexes (2003), J. Mol. Biol., 328, 1047-1060.
[Fedorova 2002] Fedorova, O.S.; Nevinsky, G.A.; Koval, V.V.; Ishchenko, A.A.; Vasilenko, N.L.; Douglas, K.T. Stopped-flow kinetic studies of the interaction between Escherichia coli Fpg protein and DNA substrates (2002), Biochemistry, 41, 1520-1528.
[Asagoshi 2000] Asagoshi, K.; Yamada, T.; Terato, H.; Ohyama, Y.; Monden, Y.; Arai, T.; Nishimura, S.; Aburatani, H.; Lindahl, T.; Ide, H. Distinct repair activities of human 7,8-dihydro-8-oxoguanine DNA glycosylase and formamidopyrimidine DNA glycosylase for formamidopyrimidine and 7,8-dihydro-8-oxoguanine (2000), J. Biol. Chem., 275, 4956-4964.
[Sidorkina 2000] Sidorkina, O.M.; Laval, J. Role of the N-terminal proline residue in the catalytic activities of the Escherichia coli Fpg protein (2000), J. Biol. Chem., 275, 9924-9929.
[Hazra 2002] Hazra, T.K.; Izumi, T.; Boldogh, I.; Imhoff, B.; Kow, Y.W.; Jaruga, P.; Dizdaroglu, M.; Mitra, S. Identification and characterization of a human DNA glycosylase for repair of modified bases in oxidatively damaged DNA (2002), Proc. Natl. Acad. Sci. USA, 99, 3523-3528.
[Wozniak 2004] Wozniak, K.; Blasiak, J. Nickel impairs the repair of UV- and MNNG-damaged DNA (2004), Cell. Mol. Biol. Lett., 9, 83-94.
[Zaika 2004] Zaika, E.I.; Perlow, R.A.; Matz, E.; Broyde, S.; Gilboa, R.; Grollman, A.P.; Zharkov, D.O. Substrate discrimination by formamidopyrimidine-DNA glycosylase: a mutational analysis (2004), J. Biol. Chem., 279, 4849-4861.
[Koval 2004] Koval, V.V.; Kuznetsov, N.A.; Zharkov, D.O.; Ishchenko, A.A.; Douglas, K.T.; Nevinsky, G.A.; Fedorova, O.S. Pre-steady-state kinetics shows differences in processing of various DNA lesions by Escherichia coli formamidopyrimidine-DNA glycosylase (2004), Nucleic Acids Res., 32, 926-935.
[Krishnamurthy 2007] Krishnamurthy, N.; Muller, J.G.; Burrows, C.J.; David, S.S. Unusual structural features of hydantoin lesions translate into efficient recognition by Escherichia coli Fpg (2007), Biochemistry, 46, 9355-9365.
[Hamm 2007] Hamm, M.L.; Gill, T.J.; Nicolson, S.C.; Summers, M.R. Substrate specificity of Fpg (MutM) and hOGG1, two repair glycosylases (2007), J. Am. Chem. Soc., 129, 7724-7725.
[Minetti 2008] Minetti, C.A.; Remeta, D.P.; Breslauer, K.J. A continuous hyperchromicity assay to characterize the kinetics and thermodynamics of DNA lesion recognition and base excision (2008), Proc. Natl. Acad. Sci. USA, 105, 70-75.
[Grin 2009] Grin, I.R.; Konorovsky, P.G.; Nevinsky, G.A.; Zharkov, D.O. Heavy metal ions affect the activity of DNA glycosylases of the fpg family (2009), Biochemistry (Moscow), 74, 1253-1259.
[Kuznetsov 2009] Kuznetsov, N.A.; Zharkov, D.O.; Koval, V.V.; Buckle, M.; Fedorova, O.S. Reversible chemical step and rate-limiting enzyme regeneration in the reaction catalyzed by formamidopyrimidine-DNA glycosylase (2009), Biochemistry, 48, 11335-11343.
[Kathe 2009] Kathe, S.D.; Barrantes-Reynolds, R.; Jaruga, P.; Newton, M.R.; Burrows, C.J.; Bandaru, V.; Dizdaroglu, M.; Bond, J.P.; Wallace, S.S. Plant and fungal Fpg homologs are formamidopyrimidine DNA glycosylases but not 8-oxoguanine DNA glycosylases (2009), DNA Repair, 8, 643-653.
[Sidorenko 2009] Sidorenko, V.S.; Grollman, A.P.; Jaruga, P.; Dizdaroglu, M.; Zharkov, D.O. Substrate specificity and excision kinetics of natural polymorphic variants and phosphomimetic mutants of human 8-oxoguanine-DNA glycosylase (2009), FEBS J., 276, 5149-5162.
[Muftuoglu 2009] Muftuoglu, M.; de Souza-Pinto, N.C.; Dogan, A.; Aamann, M.; Stevnsner, T.; Rybanska, I.; Kirkali, G.; Dizdaroglu, M.; Bohr, V.A. Cockayne syndrome group B protein stimulates repair of formamidopyrimidines by NEIL1 DNA glycosylase (2009), J. Biol. Chem., 284, 9270-9279.
[Koval 2010] Koval, V.V.; Kuznetsov, N.A.; Ishchenko, A.A.; Saparbaev, M.K.; Fedorova, O.S. Real-time studies of conformational dynamics of the repair enzyme E. coli formamidopyrimidine-DNA glycosylase and its DNA complexes during catalytic cycle (2010), Mutat. Res., 685, 3-10.
[Liu 2010] Liu, M.; Bandaru, V.; Bond, J.P.; Jaruga, P.; Zhao, X.; Christov, P.P.; Burrows, C.J.; Rizzo, C.J.; Dizdaroglu, M.; Wallace, S.S. The mouse ortholog of NEIL3 is a functional DNA glycosylase in vitro and in vivo (2010), Proc. Natl. Acad. Sci. USA, 107, 4925-4930.
[Le Bihan 2011] Le Bihan, Y.V.; Angeles Izquierdo, M.; Coste, F.; Aller, P.; Culard, F.; Gehrke, T.H.; Essalhi, K.; Carell, T.; Castaing, B. 5-Hydroxy-5-methylhydantoin DNA lesion, a molecular trap for DNA glycosylases (2011), Nucleic Acids Res., 39, 6277-6290.
[Duclos 2012] Duclos, S.; Aller, P.; Jaruga, P.; Dizdaroglu, M.; Wallace, S.S.; Doublie, S. Structural and biochemical studies of a plant formamidopyrimidine-DNA glycosylase reveal why eukaryotic Fpg glycosylases do not excise 8-oxoguanine (2012), DNA Repair, 11, 714-725.
[Kuznetsov 2012] Kuznetsov, N.A.; Vorobjev, Y.N.; Krasnoperov, L.N.; Fedorova, O.S. Thermodynamics of the multi-stage DNA lesion recognition and repair by formamidopyrimidine-DNA glycosylase using pyrrolocytosine fluorescence--stopped-flow pre-steady-state kinetics (2012), Nucleic Acids Res., 40, 7384-7392.
[Prakash 2012] Prakash, A.; Doublie, S.; Wallace, S.S. The Fpg/Nei family of DNA glycosylases: substrates, structures, and search for damage (2012), Prog. Mol. Biol. Transl. Sci., 110, 71-91.
[Popov 2017] Popov, A.V.; Endutkin, A.V.; Vorobjev, Y.N.; Zharkov, D.O. Molecular dynamics simulation of the opposite-base preference and interactions in the active site of formamidopyrimidine-DNA glycosylase (2017), BMC Struct. Biol., 17, 005 .
[Endutkin 2018] Endutkin, A.V.; Koptelov, S.S.; Popov, A.V.; Torgasheva, N.A.; Lomzov, A.A.; Tsygankova, A.R.; Skiba, T.V.; Afonnikov, D.A.; Zharkov, D.O. Residue coevolution reveals functionally important intramolecular interactions in formamidopyrimidine-DNA glycosylase (2018), DNA Repair, 69, 24-33 .
[Minko 2019] Minko, I.G.; Christov, P.P.; Li, L.; Stone, M.P.; McCullough, A.K.; Lloyd, R.S. Processing of N5-substituted formamidopyrimidine DNA adducts by DNA glycosylases NEIL1 and NEIL3 (2019), DNA Repair, 73, 49-54 .
[Li 2016] Li, H.; Endutkin, A.V.; Bergonzo, C.; Campbell, A.J.; de los Santos, C.; Grollman, A.; Zharkov, D.O.; Simmerling, C. A dynamic checkpoint in oxidative lesion discrimination by formamidopyrimidine-DNA glycosylase (2016), Nucleic Acids Res., 44, 683-694 .